WNT pathway is significantly upregulated in invasive mutant TP53 cells
WNT10A promotes an invasive and self-renewing phenotype in esophageal squamous cell carcinoma. Apple Long, et al. Carcinogenesis. 2015 May;36(5):598-606. PMC4498148, F1

WNT pathway is significantly upregulated in invasive mutant TP53 cells. Ingenuity Pathway analysis shows networks of genes, known to be regulated by WNT signaling in gene expression data, are significantly associated with TP53 mutations. Upregulated and downregulated genes are indicated by dark shade and light shade, respectively. The lines and arrows represent functional and physical interactions and the directions of regulation, as indicated in the literature.

Candidate Homo sapiens genes, from OCR of the figure and alias matching: DIXDC1, CCND2, DKK1, CCNA2, CCL7, ID3, MECOM, BAMBI, CTNNB1, WNT1, MME, MMP3, KRT19, PCDH9, SCD, EGR1, SOX2
